The signal transduction pathway for E
MULTISCALE MODELS OF TAXIS-DRIVEN PATTERNING IN BACTERIAL POPULATIONS. CHUAN XUE, et al. SIAM J Appl Math. ;70(1):133-169. PMC2752049, F1

The signal transduction pathway for E. coli chemotaxis. Chemoreceptors (MCPs) span the cytoplasmic membrane (hatched lines), with a ligand-binding domain on the periplasmic side and a signaling domain on the cytoplasmic side. The cytoplasmic signaling proteins are represented by single letters, e.g., A = CheA. (From [] with permission.)
